RbsR regulon
Vibrio shilonii AK1, RegPrecise 3

Biological process: Ribose utilization
Effector: Ribose
Regulator family: LacI
Regulator locus tag: VSAK1_16157
Regulog: RbsR - Vibrionales
Regulator type: Transcription factor
Regulation mode: repressor
Size: 6 genes in 1 operons
Method: comparative genomics reconstruction; positions are relative to the first gene's start codon

Regulated operons:
Operon rbsD-rbsA-rbsC-rbsB-rbsK-rbsR
  Sites: TCATCGAAACGTTTCGATAG at -170 (score 6.6); TCATCGAAACGTTTCGATGA at -87 (score 7.2)
  rbsD (VSAK1_16182): D-ribose pyranase (D-ribose mutarotase) (EC 5.5.1.n1)
  rbsA (VSAK1_16177): Ribose ABC transport system, ATP-binding protein RbsA (TC 3.A.1.2.1)
  rbsC (VSAK1_16172): Ribose ABC transport system, permease protein RbsC (TC 3.A.1.2.1)
  rbsB (VSAK1_16167): Ribose ABC transport system, periplasmic ribose-binding protein RbsB (TC 3.A.1.2.1)
  rbsK (VSAK1_16162): Ribokinase (EC 2.7.1.15)
  rbsR (VSAK1_16157): Transcriptional repressor of ribose utilization, LacI family
